MNXR182941: Secondary alcohol:NADP+ oxidoreductase

Reaction: H(+) (MNXM1) + Ketone (MNXM736420) + NADPH (MNXM738702) = NADP(+) (MNXM5) + Secondary alcohol (MNXM728686)
Mass and charge balanced.
Compounds:
- H(+) (MNXM1; mnx:PROTON), H, charge 1, SMILES [H+]
- Ketone (MNXM736420; seedM:cpd11733), CO*2, charge 0, SMILES [*]C([*])=O
- NADPH (MNXM738702; chebi:57783), C21H26N7O17P3, charge -4, SMILES NC(=O)C1=CN([C@@H]2O[C@H](COP(=O)([O-])OP(=O)([O-])OC[C@H]3O[C@@H](N4C=NC5=C4N=CN=C5N)[C@H](OP(=O)([O-])[O-])[C@@H]3O)[C@@H](O)[C@H]2O)C=CC1
- NADP(+) (MNXM5; chebi:58349), C21H25N7O17P3, charge -3, SMILES NC(=O)C1=CC=C[N+]([C@@H]2O[C@H](COP(=O)([O-])OP(=O)([O-])OC[C@H]3O[C@@H](N4C=NC5=C4N=CN=C5N)[C@H](OP(=O)([O-])[O-])[C@@H]3O)[C@@H](O)[C@H]2O)=C1
- Secondary alcohol (MNXM728686; seedM:cpd11679), CH2O*2, charge 0, SMILES [*]C([*])([H])O[H]

The same reaction in each source database:
- ModelSEED rxn39407 (Secondary alcohol:NADP+ oxidoreductase): NADP + Secondary alcohol = NADPH + H+ + Ketone
